Reaction: Deoxyshikonin <=> Shikonin
KEGG reaction R09044

## Equation
Deoxyshikonin <=> Shikonin

## Compounds
  Shikonin (C17412, C16H16O5)
  Deoxyshikonin (C18133, C16H16O4)

## Substrate-product pairs
  Shikonin / Deoxyshikonin (RC02405)

## Pathways
  Ubiquinone and other terpenoid-quinone biosynthesis (map00130)
  Biosynthesis of secondary metabolites (map01110)
